Pathway figure: CGAS–STING pathway as a therapeutic target in inflammatory diseases
Paper: The cGAS–STING pathway as a therapeutic target in inflammatory diseases. Alexiane Decout, et al. Nat Rev Immunol. 2021 Apr 8 :1-22. PMC8029610, F1
Possible Homo sapiens genes, matched automatically to the figure's text: CGAS, TBK1, IRF3, SURF4, IFNB1

Caption: A schematic detailing double-stranded DNA (dsDNA)-induced activation of cytosolic cyclic GMP–AMP synthase (cGAS), which can occur through pathogen infection or cellular stress. On binding dsDNA, cGAS dimers assemble on dsDNA resulting in enzymatic activation of cGAS and synthesis of 2′3′ cyclic GMP–AMP (cGAMP). cGAMP binds to stimulator of interferon genes (STING) dimers localized at the endoplasmic reticulum (ER) membrane, which leads to profound conformational changes that trigger STING oligomerization, liberation from anchoring factors (such as STIM1), interaction with trafficking factors (for example, SEC24/23, STEEP, not depicted in figure) and, finally, incorporation into coatomer protein complex II (COPII) vesicles. On passing through the ER–Golgi intermediate compartment (ERGIC) and Golgi, STING recruits TANK-binding kinase 1 (TBK1), promoting TBK1 autophosphorylation, STING phosphorylation at Ser366 and recruitment of interferon regulatory factor 3 (IRF3). The phosphorylation of IRF3 by TBK1 enables IRF3 dimerization and translocation to the nucleus to induce gene expression of type I interferons, interferon-stimulated genes (ISGs), and several other inflammatory mediators, pro-apoptotic genes and chemokines. Activation of STING also leads to NF-κB activation and the formation of LC3+ vesicles (autophagosomes) by a non-canonical mechanism of autophagy. In the end, both STING within autophagosomes and STING from the Golgi traffic to the lysosome, where STING degradation occurs. Steady-state STING translocation through the secretory pathway in the absence of robust cGAMP stimulation is counteracted by continuous retrograde transport to the ER, a step that is mediated by COPI vesicles and facilitated by an interaction of STING with SURF4.
